Possible Homo sapiens genes, matched automatically to the figure's text: LYST, CHRDL1, ACP7

Caption: Abbreviations: ANR, anthocyanidin reductase; ANS, anthocyanidin synthase; CHI, chalcone isomerase; CHS, chalcone synthase; DFR, dihydroflavonol 4-reductase; F3H, flavanone 3-hydroxylase; F3′H, flavanone 3′-hydroxylase; FLS, flavonol synthase, F3′5′H, flavonoid 3′,5′-hydroxylase, dashed lines indicated the proposed pathway.
Paper: Stacking triple genes increased proanthocyanidins level in Arabidopsis thaliana. Jiebing Wei, et al. PLoS One. 2020;15(6):e0234799. PMC7316333, F1
Pathway figure: Stacking triple genes increased proanthocyanidins level in Arabidopsis thaliana
